A compound

Properties:
* Formula: C6H3NO3SR2

Pathways:
* beta-Lactam resistance (map01501)

The compound described above: beta-Lactam antibiotics
KEGG compound C03438

Cross-references:
* PubChem: 6263
* ChEBI: 27933
